Possible Homo sapiens genes, matched automatically to the figure's text: AR, SHBG, GABRB2, GABRA2
Possible Mus musculus genes, matched automatically to the figure's text: Ar, Shbg, Gabrb2, Gabra2

Caption: A Classical androgen receptor (AR) signaling pathway. When unbound, AR is localized in the cytoplasm associated with molecular chaperones. Binding of AR to its appropriate ligand induces a conformational change that leads to the dissociation of AR from the protein chaperones. AR then interacts with co-regulators that facilitate nuclear targeting and dimerization. AR typically forms a homodimer and is then translocated across the nuclear membrane where it binds to androgen response elements (AREs) and induces the transcription of androgen-dependent genes [, ]. B Sex hormone binding globulin (SHBG) binds androgens and estrogens and transports these steroids in the systemic circulation. SHBG is believed to also be involved in steroid hormone signaling []. C 3α-Androstanediol has been shown to interact with the γ-aminobutyric acid (GABA)-A receptor and increase GABA receptor (GBR) function, mediating the GABA-A chloride ion flux demonstrated in Long Evans rats []. GABA-A receptor activation has been shown to inhibit retinal regeneration in damaged retina in zebrafish []. Pie charts adjacent to proteins represent the protein’s relative abundance in the periphery (blue), macula (orange), and fovea (gray) based on the mass spectrometry data provided by the Skeie and Mahajan [] study
Paper: Differential distribution of steroid hormone signaling networks in the human choroid-retinal pigment epithelial complex. Sydney M. Galindez, et al. BMC Ophthalmol. 2022;22:406. PMC9583547, F1
Pathway figure: Differential distribution of steroid hormone signaling networks in the human choroid-retinal pigment epithelial complex
